Pathway: selenocysteinyl-tRNA(Sec) biosynthesis
Organism: Pseudomonas fluorescens (strain ATCC BAA-477 / NRRL B-23932 / Pf-5)

Class: Aminoacyl-tRNA biosynthesis

Sub-pathway: L-seryl-tRNA(Sec) from L-serine and tRNA(Sec)
Step 1 of 1: Serine--tRNA ligase, gene serS (PFL_3876), UniProt Q4K9V7, EC 6.1.1.11
  tRNA(Ser) + L-serine + ATP = L-seryl-tRNA(Ser) + AMP + diphosphate + H(+) [RHEA:12292]
  tRNA(Sec) + L-serine + ATP = L-seryl-tRNA(Sec) + AMP + diphosphate + H(+) [RHEA:42580]
  Location: Cytoplasm
  Function: Catalyzes the attachment of serine to tRNA(Ser). Is also able to aminoacylate tRNA(Sec) with serine, to form the misacylated tRNA L-seryl-tRNA(Sec), which will be further converted into selenocysteinyl-tRNA(Sec).
  Evidence for the pathway: by sequence model
